# (2S)-3-sulfolactaldehyde:NADP+ oxidoreductase
KEGG reaction R11678

[Equation]
(2S)-3-Sulfolactaldehyde + NADP+ + H2O <=> (S)-3-Sulfolactate + NADPH + H+

[Compounds]
* H2O (C00001, H2O)
* NADPH (C00005, C21H30N7O17P3)
* NADP+ (C00006, C21H29N7O17P3)
* H+ (C00080, H)
* (S)-3-Sulfolactate (C11499, C3H6O6S)
* (2S)-3-Sulfolactaldehyde (C21181, C3H6O5S)

[Substrate-product pairs]
* (S)-3-Sulfolactate / (2S)-3-Sulfolactaldehyde (RC00242)

[Pathways]
* Sulfoquinovose metabolism (map00566)
* Metabolic pathways (map01100)

[Modules]
* Sulfoquinovose degradation, sulfoglycolytic Entner-Doudoroff pathway, sulfoquinovose => (S)-3-sulfolactate (M01050)

[Enzymes]
* 3-sulfolactaldehyde dehydrogenase (EC 1.2.1.97)

[Orthologs]
* 3-sulfolactaldehyde dehydrogenase (K28635)

[Cross-references]
* RHEA: 47931
